Reactions of a LIPID MAPS pathway map (mouse):

Serine + Palmitoyl-CoA => 3-keto-sphinganine; enzyme: Sptlc1/Sptlc2
3-keto-sphinganine => Sphinganine + (unlabelled junction in the map); enzyme: Fvt1
Sphinganine => Sphinganine-P; enzyme: Sphk1/Sphk2
Sphinganine-P => hexadecanal + Ethanolamine-P; enzyme: Sgpl1
C22DH Cer => DH Ceramide-P; enzyme: Cerk
C22DH Cer => C20DH GlcCer; enzyme: Ugcg
C22DH Cer => DH Gal Ceramide; enzyme: Ugt8a
C22DH Cer => C22 Cer; enzyme: Degs1/Degs2
C22 Cer => C22 CerP; enzyme: Cerk
C22 Cer => Gal Ceramide; enzyme: Ugt8a, Ugt8a
C22 Cer => C22 GlcCer; enzyme: Ugcg
C22DH Sphingomyelin => C22DH Cer; enzyme: Smpd1
C22 Sphingomyelin => C22 Cer; enzyme: Smpd1
C22 Cer => Sphingosine; enzyme: Asah1
Sphingosine-P => hexadecanal + Ethanolamine-P; enzyme: Sgpl1
Sphingosine => Sphingosine-P; enzyme: Sphk1/Sphk2
Sphingosine-P => Sphingosine; enzyme: Ppap2a/Ppap2b/Ppap2c
(unlabelled junction in the map) => C22DH Cer; enzyme: Lass4
(unlabelled junction in the map) => (unlabelled junction in the map)
C22DH Cer => C22DH Sphingomyelin; enzyme: Tmem23
C22 Cer => C22 Sphingomyelin; enzyme: Tmem23

Together, these records describe Sphingolipid pathway (C22:0 N-acyl substituent) (Sphpathway22_2).